PTPN14 (protein tyrosine phosphatase, non-receptor type 14)
Signalling relations curated in SPIKE. Organism: Homo sapiens.

- Upstream: ATM regulates (effect not stated) PTPN14 by phosphorylation [Matsuoka 2007, PMID 17525332]